DNAJA2: innate immunity interactions
Curated in InnateDB. Organism: Homo sapiens.

- RNF2 (RING1B) physically associates with DNAJA2 (physical association). anti bait coimmunoprecipitation, epithelial cell, prostate gland, PMID 24457600